# hsa-miR-7157-3p

Organism: Homo sapiens
Source: miRTarBase
Content: experimentally tested microRNA to target interactions; genes are those of the organism named

Weak evidence from HITS-CLIP, PMID 19536157 (5):
KBTBD11, PAFAH2, ASB11, CBLL1, TMEM151B

Weak evidence from HITS-CLIP, PMID 23313552 (6):
- BAMBI (BMP and activin membrane bound inhibitor)
- BRWD1 (bromodomain and WD repeat domain containing 1)
- HNRNPA1 (heterogeneous nuclear ribonucleoprotein A1)
- HNRNPA1L2 (heterogeneous nuclear ribonucleoprotein A1 like 2)
- RPL35 (ribosomal protein L35)
- SLC2A1 (solute carrier family 2 member 1)

Weak evidence from HITS-CLIP, PMID 23824327 (10):
- NFAM1 (NFAT activating protein with ITAM motif 1)
- FAM163A (family with sequence similarity 163 member A)
- LRIF1 (ligand dependent nuclear receptor interacting factor 1)
- STRN (striatin)
- PCDHA4 (protocadherin alpha 4)
- MOB3C (MOB kinase activator 3C)
- DICER1 (dicer 1, ribonuclease III)
- CYP24A1 (cytochrome P450 family 24 subfamily A member 1)
- CCR5 (C-C motif chemokine receptor 5)
- ING5 (inhibitor of growth family member 5)

Weak evidence from HITS-CLIP, PMID 27418678 (1):
- PSMB5 (proteasome 20S subunit beta 5)

Weak evidence from PAR-CLIP, PMID 20371350 (4):
TTLL5, CELF1, GPR137B, LMNB1

Weak evidence from PAR-CLIP, PMID 21572407 (5):
- CLIP4 (CAP-Gly domain containing linker protein family member 4)
- DNAJC28 (DnaJ heat shock protein family (Hsp40) member C28)
- GDE1 (glycerophosphodiester phosphodiesterase 1)
- MYLIP (myosin regulatory light chain interacting protein)
- WDR82P1 (WD repeat domain 82 pseudogene 1)

Weak evidence from PAR-CLIP, PMID 22012620 (1):
- AP4S1 (adaptor related protein complex 4 subunit sigma 1)

Weak evidence from PAR-CLIP, PMID 22291592 (1):
GLDN

Weak evidence from PAR-CLIP, PMID 23446348 (2):
CEBPG, SLIT1

Weak evidence from PAR-CLIP, PMID 23592263 (4):
SRSF3, NUFIP2, DNAJC8, CSRP2

Weak evidence from PAR-CLIP, PMID 24398324 (1):
SKIL

Weak evidence from PAR-CLIP, PMID 26701625 (4):
VASH1 PAPOLG TCF3 HDAC7

Weak evidence from PAR-CLIP, PMID 27292025 (3):
- CEP57 (centrosomal protein 57)
- ERCC1 (ERCC excision repair 1, endonuclease non-catalytic subunit)
- OPRK1 (opioid receptor kappa 1)
